Pathway: UMP biosynthesis via de novo pathway
Organism: Shewanella denitrificans (strain OS217 / ATCC BAA-1090 / DSM 15013)

Class: Pyrimidine metabolism

Sub-pathway: (S)-dihydroorotate from bicarbonate
Step 3 of 3: Dihydroorotase, gene pyrC (Sden_1679), UniProt Q12NL3, EC 3.5.2.3
  (S)-dihydroorotate + H2O = N-carbamoyl-L-aspartate + H(+) [RHEA:24296]
  Cofactors: Zn(2+)
  Function: Catalyzes the reversible cyclization of carbamoyl aspartate to dihydroorotate.
  Evidence for the pathway: by sequence model

Sub-pathway: orotate from (S)-dihydroorotate (quinone route)
Step 1 of 1: Dihydroorotate dehydrogenase (quinone), gene pyrD (Sden_1730), UniProt Q12NG2, EC 1.3.5.2
  (S)-dihydroorotate + a quinone = orotate + a quinol [RHEA:30187]
  Cofactors: FMN
  Location: Cell membrane; Peripheral membrane protein
  Evidence for the pathway: by sequence model
